Signalling pathway of ephrin receptors (EphR) is depicted
Master regulators of neurogenesis: the dynamic roles of Ephrin receptors across diverse cellular niches. Dilan Rasool, et al. Transl Psychiatry. 2024;14(NA). PMC11541728, F2

SRC family of kinases regulate EphR signalling through phosphorylation. Once active, the EphRs then modulate the activity of the Rho family of GTPases. EphRs modulate the switch between inactive (GDP) and active (GTP) confirmations of the Rho family, or EphRs can cause reversion of the GTP state back to GDP. Influencing cell behaviour, shape, and movement is important for cell migration, axon guidance, synaptic plasticity, tissue morphogenesis, and cancer metastasis. Figure made with BioRender

Automatic matches of the figure's words to Homo sapiens gene names (unchecked): SRC, RAC1, RHO, CDC42
